Gut microbiota-regulated tryptophan metabolism in breast cancer: mechanisms and therapeutic perspectives
Gut microbiota-regulated tryptophan metabolism in breast cancer: mechanisms and therapeutic perspectives. Jiaxi Yan, et al. Front Oncol. 2026 Feb 25;16(NA). PMC12975455, F1

Major Trp metabolic pathways: Kyn pathway, microbial indole pathway, and serotonin/melatonin pathway

Text mining of the figure suggests these Homo sapiens genes: KMO, IDO1, AHR, TPH2, TPH1
